Pathway: S-adenosyl-L-methionine biosynthesis
Organism: Bradyrhizobium sp. (strain ORS 278)

Class: Amino-acid biosynthesis

Sub-pathway: S-adenosyl-L-methionine from L-methionine
Step 1 of 1: S-adenosylmethionine synthase, gene metK (BRADO5239), UniProt A4YYF1, EC 2.5.1.6
  L-methionine + ATP + H2O = S-adenosyl-L-methionine + phosphate + diphosphate [RHEA:21080]
  Cofactors: Mg(2+), K(+)
  Location: Cytoplasm
  Evidence for the pathway: by sequence model
